TYE7 regulon (part 2 of 2)
Candida albicans SC5314, YEASTRACT+

Systematic name: C1_13140C_A
Product: regulatory transcription factor TYE7
Targets: 2141 genes: 291 with DNA binding evidence, 2030 with expression evidence, 180 with both
Sign: positive means that the factor raises the gene's expression

PCL1, PDB1, PDR17, PGA53, PGA56, PGA59, PHO91, POL5, POR1, POX1-3, PST1, PTC2, PTK2, QCR8, RAS1, SAS2, SCH9, SDA1, SHM2, SKO1, SOL3, SSF1, SSU81, TAL1, TUF1,
UBC15, UGA3, WH11, YMC2

Microarray analysis - WT vs TF Deletion (indirect evidence; PMID 21414038). Strain CEC1222. Condition: Exponential-phase cultures (planktonic condition) grown for 6 h in SD medium containing 0.4% glucose were centrifuged for 5 min at 3500 r.p.m. at 4 °C. Transcription factor gene deletion. Genes negatively regulated (248):
ADH2, ARL1, ARL3, ASE1, ATP16, BMT3, BUD16, BUD21, BUD23, C1_01090C_A, C1_01130W_A, C1_01160C_A, C1_01620C_A, C1_02300W_A, C1_02890C_A, C1_03150C_A, C1_03360W_A, C1_03790C_A, NUE2, C1_04150C_A, C1_04160C_A, C1_06800W_A, C1_07490C_A, C1_08150C_A, C1_08890C_A,
C1_08920W_A, C1_09220W_A, C1_09330W_A, C1_09570W_A, C1_09780C_A, C1_10580C_A, C1_10950C_A, C1_10970W_A, C1_11320C_A, C1_12480W_A, C1_12580W_A, C1_12660W_A, C1_14090W_A, C2_01190C_A, C2_01930C_A, C2_02150C_A, C2_02710C_A, C2_02820C_A, C2_03490C_A, C2_03560C_A, C2_04180C_A, C2_04570W_A, C2_04820W_A, C2_05080C_A, C2_05350C_A,
C2_05960C_A, C2_06440C_A, C2_06480W_A, C2_06650C_A, C2_07030C_A, C2_07620W_A, C2_07740W_A, C2_09180W_A, C3_00010C_A, C3_00500C_A, C3_01310W_A, C3_01690W_A, C3_02020W_A, C3_02040C_A, C3_03440C_A, C3_04510W_A, C3_05280C_A, C3_05430W_A, C3_05850W_A, C3_07400W_A, C3_07670W_A, C3_07800C_A, C4_00330C_A, C4_01300W_A, C4_01990W_A,
C4_02080W_A, C4_02850W_A, C4_02880C_A, C4_03140C_A, C4_05310W_A, SYF1, C4_06690C_A, EIP1, PPR4, C5_01220W_A, C5_01530C_A, C5_02590C_A, C5_02990W_A, C5_03290C_A, C6_01780C_A, C6_02090C_A, C6_02350C_A, C6_02430W_A, C6_02460C_A, C6_02740W_A, C6_04050W_A, C7_00190W_A, C7_00410C_A, C7_01510W_A, C7_01660C_A,
C7_01950W_A, C7_02460C_A, C7_03050W_A, C7_03230C_A, C7_03780C_A, C7_03880C_A, CAT2, CDC42, CDC46, CDS1, CHA1, CHO2, CR_01280C_A, CR_01320C_A, CR_01370C_A, CR_01410C_A, CR_01490C_A, FRK1, CR_03400W_A, CR_03660C_A, CR_03670W_A, CR_04330W_A, CR_04880W_A, CR_05540C_A, ICE2,
CR_06650C_A, CR_06930W_A, CR_07020W_A, SMB1, CR_08610W_A, SLP3, CR_09580C_A, CR_09800C_A, GNP2, CR_10180W_A, CR_10260W_A, CR_10410C_A, SMD1, DBP3, DIM1, DPP3, EGD2, ERG2, FAA4, FAD3, GAC2, GAL1, GAL10, GAL7, GCV1,
GDH3, GFA1, GIM5, GIN4, GUT1, HAL9, HAP41, HCR1, HGH1, HGT10, HGT20, HOF1, HOS1, HWP1, IHD2, IMH3, IMP1, IPK1, ISW2, KTI12, LIP5, LSC2, LTE1, MAK16, MAS1,
MCM2, MEF2, MRPL19, MRPL27, MRS4, MSB2, MSS51, NIP7, NOP10, NOP14, NOP15, NOP5, NOP8, NSA1, OYE22, PAD1, PEP1, PGA1, PGA13, PHO88, POL5, POX1-3, RAC1, RBT1, RFC3,
RCL1, REI1, RHO1, RLI1, RMS1, RNH1, RPA190, RPB4, RPC19, RPL21A, RPS13, RPS15, RPS24, RPS27, RPS6A, RRN3, RRP9, RSR1, RTA2, SDA1, SDH12, SEO1, SER2, SFH5, SHE3,
SIK1, SMC6, SMM1, SNG3, SOU1, SPB1, SPC19, SUI3, SWI4, TIF11, TIM44, TIM50, TIM8, TIP20, TMA19, TNA1, TOM22, URE2, UTP8, VPS51, YHB1, YSA1, YTM1

Microarray analysis - WT vs TF Deletion (indirect evidence; PMID 21414038). Strain CEC1222. Condition: Exponential-phase cultures (planktonic condition) grown for 6 h in SD medium containing 0.4% glucose were centrifuged for 5 min at 3500 r.p.m. at 4 °C. Transcription factor gene deletion. Genes positively regulated (220):
ADH5, AHP1, AKL1, AMS1, APT1, AQY1, ARG1, ARG2, BCY1, BMT6, BUB3, C1_00420W_A, C1_01850C_A, C1_01930W_A, MNN44, C1_03270W_A, C1_03750W_A, C1_04960C_A, C1_05540C_A, C1_05930C_A, C1_08760W_A, C1_09610W_A, C1_09840C_A, C1_10090C_A, C1_10420C_A,
C1_10730W_A, C1_10820C_A, C1_11080W_A, C1_11920W_A, CWP419, C1_12000C_A, APL1, C1_14190C_A, C1_14200W_A, C1_14250C_A, C1_14350W_A, C1_14520W_A, C2_00760C_A, C2_01250W_A, C2_02930C_A, RIM111, CIS303, NAM8, C2_08380C_A, C2_08390W_A, C2_08700C_A, C2_09710C_A, C2_10600W_A, C2_10860C_A, C3_00310C_A,
C3_00940W_A, C3_01180C_A, C3_01540W_A, C3_01790C_A, C3_03020W_A, C3_03930W_A, C3_05090C_A, C3_05400C_A, C3_06140W_A, C3_06280W_A, C3_06860C_A, C3_06920W_A, C3_07350W_A, C3_07490W_A, C4_00860C_A, C4_01510W_A, C4_01650C_A, C4_01760W_A, C4_01970W_A, C4_03000C_A, C4_03200C_A, C4_03370C_A, C4_03600C_A, C5_01090C_A, C5_01890W_A,
INP54, C5_02210W_A, C5_02450W_A, C5_02480W_A, C5_03140C_A, C5_03780C_A, C5_05180W_A, C5_05210W_A, C6_00210W_A, C6_00310W_A, C6_00380C_A, C6_00390W_A, C6_00760W_A, C6_01300W_A, C6_01470W_A, C6_01620W_A, C6_02560W_A, C6_02640C_A, C6_03240W_A, C6_03320W_A, C7_00210C_A, C7_00340C_A, C7_03160W_A, C7_03200C_A, C7_04070C_A,
CAG1, CBF1, CBP1, CDC14, CDC19, CDC34, CRG1, CRK1, CRP1, CR_00010C_A, CR_00650W_A, CR_01350C_A, CR_05210W_A, CR_05750W_A, CR_05760C_A, CR_06260W_A, CR_08130W_A, CR_08430W_A, CR_09240C_A, CR_09490W_A, CR_10060W_A, CTA9, CUP1, DAG7, DAK2,
DAP1, DDI1, DES1, DFG5, DOT5, EFG1, EMC9, ENO1, FBA1, FCY2, FGR23, FGR41, FRP6, GAP2, GCY1, GLC3, GOR1, GPM2, GPX3, GSG1, GYP1, GYP8, HEM13, HGT6, HXK2,
HYM1, HYR3, IAH1, IFF5, IFH1, KIS1, LEA1, LPT1, MET13, MIG1, MIM1, MNN14, MNN22, MNN45, MRF1, MRV5, MSB1, MSM1, NCP1, OSM1, PDC11, PDX3, PFK1, PFK2, PFK26,
PGI1, PGK1, PIKA, POL30, POS5, POT1-2, PPH21, PRD1, PRO1, PSD1, QDR1, RAD16, RAD52, RHR2, RIM8, RIX7, RME1, RNR21, RNR22, ROB1, RPP1B, RSN1, SAM4, SCT1, SCW11,
SEC2, SFL2, SMC4, SMI1, SPC2, SST2, SUR2, THI4, TOM1, TPI1, TYE7, UBP13, UCF1, UGP1, ULP1, UPC2, VPS23, YMC2, ZCF6, ZSF1

Microarray analysis - wt vs TF mutant (indirect evidence; PMID 24681685). Strain SC5314. Condition: Hypoxia (10 min). Genes positively regulated (212):
AAT22, ACO2, ACS2, AHR1, ALA1, ASN1, ATO2, ATP16, BMS1, C1_00160C_A, C1_01150C_A, C1_01160C_A, C1_01910W_A, C1_02430C_A, C1_02450C_A, C1_03790C_A, C1_04600C_A, C1_06820W_A, C1_07360W_A, C1_09000W_A, C1_09330W_A, C1_09430W_A, C1_10200C_A, C1_10880W_A, C1_11250W_A,
C1_12280C_A, C1_12350W_A, C1_12910W_A, C1_13030C_A, C1_13430C_A, C2_02170W_A, C2_04080W_A, C2_06850W_A, C2_08180C_A, C2_10740C_A, C3_01150C_A, C3_01520C_A, C3_01560W_A, C3_01850W_A, C3_04510W_A, C3_05160C_A, C3_06830C_A, C3_07800C_A, C4_00820W_A, C4_02260C_A, C4_03830W_A, C4_04800W_A, C4_05230C_A, C4_06850C_A, C4_06910W_A,
C4_07150W_A, C5_00260W_A, C5_01040W_A, C5_01110W_A, C5_02010C_A, C5_02590C_A, C5_02660C_A, C5_02780W_A, C5_03920C_A, C5_04030W_A, C6_01890C_A, C6_02090C_A, C6_02230W_A, C6_02290C_A, C6_02480W_A, C6_02690C_A, C6_03390W_A, C7_00490C_A, C7_01030C_A, C7_01430C_A, C7_01950W_A, EPT1, C7_03270W_A, C7_03480W_A, C7_04200C_A,
CCC1, CCC2, CCN1, CCT6, CCT7, CDC5, CDC6, CHO1, CHO2, CHS7, CHS8, CHT2, CLA4, CLG1, CR_00460C_A, CR_01780W_A, FRK1, CR_02890C_A, CR_04750W_A, CR_05200C_A, CR_06450W_A, CR_07080W_A, CR_09110C_A, CR_10470C_A, CSI2,
CTR1, CWC22, CYB5, CYS3, DBP2, DBP3, DFI1, DIM1, DIP2, DOT4, ECM17, ELF1, EMP70, ERB1, ERG2, ERG25, ERG6, ESC4, FAD3, FEN1, FGR6-1, FGR6-4, FHL1, FRE10, FRP3,
FTR2, GAP4, GIN4, GLX3, HCR1, HGT10, HMX1, HNM1, HSP60, IMH3, INT1, ISW2, KRE30, KRR1, LEU5, LRG1, MAK21, MCM1, MCM3, MCM6, MDR1, MET14, MET15, MET3, MNT2,
MRP7, MRPL3, MRR1, MSS116, MTS1, NAM7, NMD5, NOG2, NOP1, NRM1, PAM18, PGA31, PHM7, PHR1, PRI2, PTP3, PUS7, PWP2, PZF1, RAD23, RCT1, RLP24, RMS1, RNR1, RPA190,
RPB8, RPC19, RPL5, RPL7, RRN3, RRP15, RRS1, SAC7, SCH9, SIM1, SMC1, SOF1, SPB1, SPF1, SSA2, SSF1, STI1, SUI1, SUI2, SUL2, SUP35, TBF1, TIM23, TOM40, TOS1,
TRM1, TSR1, URA2, URA7, UTP22, VRG4, XOG1, YHM1, YOX1, YRB1, YVH1, ZPR1

Microarray analysis - wt vs TF mutant (indirect evidence; PMID 24681685). Strain SC5314. Condition: Hypoxia (30 min). Genes positively regulated (199):
AAT22, ACH1, ACO2, ACS2, AHR1, ALA1, ASN1, ATO2, ATP16, C1_00160C_A, C1_00210C_A, C1_01910W_A, C1_02430C_A, C1_02450C_A, C1_03790C_A, C1_04180W_A, C1_04600C_A, C1_09000W_A, C1_09330W_A, C1_09430W_A, C1_10200C_A, C1_10880W_A, C1_12910W_A, C1_13030C_A, C2_02170W_A,
C2_04080W_A, C2_06850W_A, C2_08180C_A, C2_10740C_A, C3_01150C_A, C3_01520C_A, C3_01560W_A, C3_01850W_A, C3_02180C_A, C3_04510W_A, C3_05160C_A, C3_05280C_A, C3_06700C_A, C3_06830C_A, C4_00820W_A, C4_02260C_A, C4_03830W_A, C4_04800W_A, C4_05230C_A, C4_06850C_A, C5_00260W_A, C5_01040W_A, C5_02010C_A, C5_02590C_A, C5_02660C_A,
C5_04030W_A, C6_01360W_A, C6_01890C_A, C6_02090C_A, C6_02230W_A, C6_02290C_A, C6_02330W_A, C6_02690C_A, C7_00490C_A, C7_01030C_A, C7_01430C_A, EPT1, C7_03270W_A, C7_03480W_A, C7_04200C_A, CCC1, CCC2, CCT6, CCT7, CDC5, CDC6, CHO2, CHS7, CHS8, CHT2,
CLA4, CLG1, CRD2, CR_00460C_A, CR_01780W_A, FRK1, CR_02890C_A, VHT1, CR_04750W_A, CR_05200C_A, CR_07080W_A, CR_08500W_A, CR_09110C_A, CR_10470C_A, CSI2, CTR1, CYB5, CYS3, DBP2, DBP3, DIM1, DIP2, DOT4, ECM17, ELF1,
EMP70, ERB1, ERG2, ERG6, FAA21, FEN1, FET31, FET34, FGR6-1, FRE10, FRP3, FTR2, GAL7, GAP4, GFA1, GLX3, HCR1, HGT10, HHF22, HHT2, HMX1, HSP60, HSP70, HSP90, HTA2,
IMH3, INT1, KRE30, KRR1, LRG1, MAK21, MCM1, MDR1, MET15, MET3, MNT2, MRPL3, MSS116, MTS1, NAM7, NMD5, NOG2, NOP1, NRG1, PAM18, PGA31, PGA45, PGA54, PHM7, PHR1,
PLB4.5, PRI2, PTP3, PUS7, PWP2, RAD23, RLP24, RMS1, RNR1, RPA190, RPB8, RPC19, RPL5, RPL7, RRN3, RRP15, RRS1, SIM1, SMC1, SOF1, SPB1, SSA2, SSC1, SSF1, SSZ1,
STI1, SUI1, SUI2, SUP35, TBF1, TEC1, TIF11, TIM23, TMA19, TOM40, TOS1, TPO3, TRM1, TSR1, URA2, URA7, UTP21, UTP22, VRG4, XOG1, YRB1, YVH1, ZPR1, ZRT2

Microarray analysis - wt vs TF mutant (indirect evidence; PMID 24681685). Strain SC5314. Condition: Hypoxia (60 min). Genes positively regulated (152):
AAT22, ACC1, ACH1, ACO2, ACS2, ADE6, ADK1, AHR1, AIP2, ALA1, ASN1, ATO2, C1_00160C_A, C1_01910W_A, C1_03790C_A, C1_04180W_A, C1_09330W_A, C1_10880W_A, C1_11320C_A, C1_12910W_A, C1_13030C_A, C1_13430C_A, C2_02050C_A, ZRC1, C2_04080W_A,
C2_08180C_A, C2_10070W_A, C3_00030C_A, C3_01560W_A, C3_03440C_A, C3_05160C_A, C3_05280C_A, C3_06830C_A, C3_06950W_A, C4_00820W_A, C4_02260C_A, C4_03830W_A, C4_05230C_A, C4_06850C_A, C5_00260W_A, C5_02590C_A, C6_01360W_A, C6_01890C_A, C6_02230W_A, C6_02290C_A, C6_02330W_A, C7_00430W_A, C7_00490C_A, C7_01030C_A, C7_01430C_A,
C7_03270W_A, CCC1, CEF3, CHO2, CHT2, CRD2, CR_01780W_A, CR_02890C_A, VHT1, CR_04750W_A, CR_05200C_A, CR_07080W_A, CR_08500W_A, CR_10470C_A, CSI2, CTR1, DBP2, DBP3, DIM1, DIP2, DOT4, ELF1, ENA21, ERB1, ERG2,
FAA4, FET31, FET34, FRE10, FRP3, FTR1, FTR2, FUM12, GDH2, GFA1, HGT10, HHF22, HHT2, HTA2, IDH2, IDP2, IHD1, ILV3, IMH3, INT1, KRE30, KRR1, MAK21, MEU1, MIR1,
MSS116, NDE1, NMD5, NOG2, NOP1, NRG1, PGA45, PHM7, PHR1, PLB4.5, PTP3, PUS7, PWP2, RLP24, RPA190, RPC19, RPL20B, RPL30, RPL38, RPL40B, RPL5, RPL7, RPP1A, RPP2B, RPS20,
RPS21B, RPS22A, RPS5, RPS7A, RRN3, RRP15, SDH12, SKN1, SOF1, SPB1, SSF1, SSZ1, SUI1, SUP35, SUT1, TEC1, TMA19, TRM1, TSR1, UBI3, URA2, URA7, UTP21, UTP22, YNK1,
YVH1, ZPR1

Microarray analysis - wt vs TF mutant (indirect evidence; PMID 24681685). Strain SC5314. Condition: Hypoxia (120 min). Genes negatively regulated (148):
ABP1, ACB1, ACC1, ADH5, AGP2, AHP1, ALD5, ALS4, AMS1, ASR1, ASR3, ATC1, ATO2, BMT4, C1_01950C_A, C1_03460C_A, C1_03510C_A, C1_05010C_A, C1_05950C_A, C1_06820W_A, C1_08770W_A, C1_11200W_A, C1_11270W_A, C1_11580W_A, C1_12280C_A,
C2_00760C_A, ZTA1, C2_07140W_A, C2_07630C_A, C2_09590C_A, C3_01540W_A, C3_03410C_A, C4_02620C_A, C4_03050C_A, C4_06710W_A, C5_01070C_A, C5_01420W_A, SRG1, C6_03960W_A, C6_04420W_A, C7_03030W_A, CDC19, CDC6, CDS1, CHA1, COX15, CPY1, CR_00130C_A, CR_00290W_A, CR_03470W_A,
CR_03620C_A, CR_03840C_A, CR_04820W_A, CR_04880W_A, CR_09140C_A, CSH1, CSP37, CTR1, CUP1, CWH8, CYB2, CYP1, DAG7, DDR48, DUR1,2, EBP1, ECM331, ENO1, ERG11, ERG2, ERG3, ERG4, ERG5, FAD2, FAS1,
FBA1, FRE10, GAD1, GCV1, GCY1, GDB1, GLC3, GLK1, GLK4, GLX3, GND1, GPD2, GPH1, GPM1, GRE3, GST2, HGT5, HNT1, HRT2, HSP21, HSP70, IFD6, IFR2, LYS9, MET15,
MLS1, MRF1, MUP1, NCE103, NCR1, NRP1, NUP, OLE1, OSM1, OYE23, OYE32, PDX3, PGA45, PGA7, PGI1, PGK1, PIL1, PIR1, PLB4.5, PLB5, PRD1, PRP13, PRS, PSA2, PST3,
PUT1, PYC2, RBE1, RBT4, RBT5, RCT1, RHR2, RNR21, SLD1, SNZ1, SOD1, SOL3, STF2, SUR2, TPI1, TRX1, UGA1, WH11, XOG1, XYL2, YCP4, YDC1, ZWF1

Microarray analysis - wt vs TF mutant (indirect evidence; PMID 24681685). Strain SC5314. Condition: Hypoxia (60 min). Genes negatively regulated (195):
ABP1, ADH2, ADH5, AHP1, ALP1, ALS4, AMO1, AMS1, ARA1, ARE2, ASR1, ATC1, ATX1, BMT4, BUB3, GAC1, SIP3, C1_04590W_A, C1_05440C_A, C1_06970C_A, C1_08340C_A, C1_08350C_A, C1_09520C_A, C1_10280C_A, C1_10840C_A,
C1_11200W_A, C1_11270W_A, C1_11580W_A, C1_12140W_A, C1_14320C_A, C2_00390C_A, C2_00740C_A, C2_00760C_A, C2_01250W_A, BNA31, C2_06610C_A, C2_06990W_A, ZTA1, C2_07140W_A, C2_07440C_A, C2_07630C_A, C2_09590C_A, C2_09980W_A, C3_01540W_A, C3_03410C_A, C4_02620C_A, C4_03050C_A, C4_03370C_A, C4_06710W_A, C5_00800C_A,
C5_01420W_A, SRG1, GPX31, C6_01420C_A, C6_02030C_A, CMI1, C6_02450W_A, C6_03960W_A, C6_04420W_A, C7_00350C_A, C7_03030W_A, CAN1, CDR4, CHA1, CHK1, CPH1, CPH2, CPY1, CRP1, CRZ2, CR_00130C_A, CR_00310C_A, CR_01440C_A, CR_03470W_A, CR_03620C_A,
CR_03840C_A, CR_04150W_A, CR_04880W_A, CR_05440W_A, CR_07160C_A, CR_07480W_A, CR_08300C_A, CR_09010C_A, CR_09140C_A, UBC7, CR_09620C_A, CSH1, CSP37, CUP1, CWH8, DAG7, DAK2, DAL9, DDR48, DOS2, DUR1,2, EBP1, ECM15, EHT1, ERG251,
GAD1, GAL1, GAL10, GAT1, GCN4, GCS1, GCV1, GCY1, GDB1, GIT1, GLK1, GLK4, GLX3, GNP1, GOR1, GPH1, GPM1, GRE3, GRP2, GST2, GSY1, HEM13, HIP1, HMS1, HSM3,
HSP104, HSP21, HSP70, HSP78, HYR3, IFD6, IFE2, IFU5, INO1, LAP3, LAP41, LPG20, MEP1, MET14, MET15, MET2, MET6, MOH1, MRF1, NCR1, NPR1, NRP1, NUP, OPT1, OPT8,
ORF298, OSM1, OYE2, OYE23, OYE32, PDX3, PGA7, PGI1, PGK1, PGM2, PIL1, PLB5, PRB1, PRD1, PRP13, PSA2, PST3, QDR1, RAD16, RHR2, RIB4, SCS7, SNZ1, SOD1, SOL3,
SSY1, STF2, TPI1, TPK2, TPO4, TPS1, TPS2, TTR1, UCF1, UGA1, WH11, XKS1, XYL2, YCP4, YDC1, YHB1, YIM1, YWP1, ZCF22, ZSF1

Microarray analysis - wt vs TF mutant (indirect evidence; PMID 24681685). Strain SC5314. Condition: Hypoxia (90 min). Genes negatively regulated (161):
ABP1, ADH1, ADH2, ADH5, AGP2, AHP1, ALS4, AMS1, ARA1, ASR1, ASR3, ATC1, C1_03510C_A, C1_04590W_A, C1_05160C_A, C1_08770W_A, C1_10280C_A, C1_10360C_A, C1_10840C_A, C1_11200W_A, C1_11270W_A, C1_11580W_A, C1_14190C_A, C2_00760C_A, C2_05060C_A,
ZTA1, C2_07140W_A, C2_07630C_A, C2_09590C_A, C2_09980W_A, C3_01540W_A, C3_03410C_A, C4_02620C_A, C4_03050C_A, C4_03370C_A, C4_06710W_A, C5_00800C_A, C5_01070C_A, C5_01420W_A, SRG1, C6_02450W_A, C6_03960W_A, C6_04420W_A, C7_00350C_A, C7_03030W_A, CDR4, CHA1, CMK1, COX15, CPY1,
CR_00130C_A, CR_00310C_A, CR_03620C_A, CR_03840C_A, CR_04880W_A, CR_05440W_A, CR_07480W_A, CR_09140C_A, CR_09330C_A, CR_09670C_A, CSH1, CSP37, CTR1, CUP1, CWH8, CYB2, DAG7, DAK2, DDR48, DOS2, EBP1, ECM331, EHT1, ENO1, ERG251,
FBA1, GAC2, GAD1, GAL1, GAL10, GCV1, GCY1, GDB1, GLK1, GLK4, GLX3, GND1, GNP1, GPH1, GPM1, GRE3, GRP2, GST2, GSY1, HEM13, HGT5, HMS1, HNT1, HRT2, HSM3,
HSP104, HSP21, HSP70, HSP78, HXK2, IFD6, IFE2, IFR2, LAP41, LPG20, MET15, MET6, MLS1, MOH1, MRF1, NCR1, NRP1, OLE1, ORF298, OSM1, OSM2, OYE23, OYE32, PDX3, PGA7,
PGI1, PGK1, PGM2, PIL1, PLB5, PRB1, PRD1, PRP13, PSA2, PST3, PYC2, RBT5, RCT1, RHR2, RIB4, SAP9, SCS7, SNZ1, SOD1, SOL3, STF2, TAR1, TPI1, TPO4, TPS1,
TPS2, TTR1, UCF1, UGA1, WH11, XKS1, XYL2, YCP4, YDC1, YIM1, YWP1

Microarray analysis - wt vs TF mutant (indirect evidence; PMID 24681685). Strain SC5314. Condition: Hypoxia (120 min). Genes positively regulated (104):
ACO1, ACO2, AHR1, ALO1, AOX2, ATP1, ATP14, ATP4, ATP7, BUB3, C1_00160C_A, C1_01710W_A, C1_02650W_A, C1_03790C_A, C1_04180W_A, C1_04360C_A, QCR10, C1_07160C_A, C1_08350C_A, C1_08610C_A, C1_11320C_A, C1_11850W_A, C1_12910W_A, C2_01690W_A, C2_06610C_A,
C2_07640W_A, C2_10070W_A, C3_02190C_A, C3_03340C_A, C4_00330C_A, C5_00390C_A, C6_01360W_A, C6_03370W_A, C7_01030C_A, CAN3, CBF1, CDG1, CEF3, CRD2, CRP1, CR_01440C_A, CR_07080W_A, CR_10140W_A, CUP9, CYC1, CYT1, ECM21, FTR2, FUM12, GAL7,
GDH2, GPX2, HGT6, HHF22, HHT2, HTA2, IDH1, IDH2, IFE2, IHD1, ILV3, KGD1, KGD2, KRE30, MAE1, MAF1, MAK21, MIR1, NDE1, NOP1, NRG1, PCK1, PET9, PTC8, QCR2,
QCR7, QDR1, ROB1, RPA190, RPL20B, RPL30, RPL38, RPL40B, RPL5, RPP1A, RPP2A, RPP2B, RPS20, RPS21B, RPS22A, RPS7A, SDH12, SHA3, SMF12, SSA2, SUT1, TEC1, TMA19, TSR1, UBI3,
URA2, YHB1, YNK1, ZRT2

Microarray analysis - wt vs TF mutant (indirect evidence; PMID 24681685). Strain SC5314. Condition: Hypoxia (90 min). Genes positively regulated (137):
ACO1, ACO2, ADE6, AHR1, AOX2, APT1, ASN1, ATO2, ATP7, C1_00160C_A, C1_01910W_A, C1_02450C_A, C1_02650W_A, C1_03790C_A, C1_04180W_A, C1_09330W_A, C1_10880W_A, C1_11320C_A, C1_12350W_A, C1_12910W_A, C1_13030C_A, C1_13430C_A, C2_01690W_A, C2_04080W_A, C2_10070W_A,
C2_10740C_A, C3_01560W_A, C3_02190C_A, C3_04510W_A, C3_06830C_A, C3_06950W_A, C4_02260C_A, C5_02590C_A, C6_01360W_A, C6_01890C_A, C6_02230W_A, C6_03390W_A, C7_00490C_A, C7_01030C_A, C7_01430C_A, C7_03270W_A, CAM1, CCC1, CEF3, CHT2, CRD2, CR_01780W_A, CR_05450C_A, CR_07080W_A, CR_10140W_A,
CSI2, CYC1, DBP2, DBP3, DED1, DIM1, DIP2, DOT4, ELF1, ERB1, FAD3, FET31, FET34, FLU1, FRE10, FRP3, FTR1, FTR2, FUM12, GPX2, HAP41, HGT10, HHF22, HHT2, HMX1,
HTA2, IDH1, IDH2, IHD1, ILV3, IMH3, KGD1, KGD2, KRE30, KRR1, MAE1, MAK21, MIR1, MSS116, NDE1, NMD5, NOG2, NOP1, NRG1, PET9, PHR1, PTC8, PUS7, PWP2, RLP24,
RMS1, RPA190, RPC19, RPL20B, RPL30, RPL38, RPL40B, RPL5, RPP1A, RPP2A, RPP2B, RPS20, RPS21B, RPS22A, RPS5, RPS7A, RRN3, RRP15, SDH12, SHA3, SOF1, SPB1, SSZ1, SUT1, TEC1,
TIF11, TMA19, TRM1, TSR1, UBI3, URA7, UTP21, YHB1, YNK1, YVH1, ZPR1, ZRT2

Microarray analysis - wt vs TF mutant (indirect evidence; PMID 24681685). Strain SC5314. Condition: Hypoxia (10 min). Genes negatively regulated (224):
ADH2, ADH5, AHP1, ALS4, AMS1, AOX2, ARA1, ARG8, ARO10, ARP8, ATC1, ATF1, ATG15, ATM1, ATX1, BBC1, BMT4, BUB3, GAC1, C1_01360C_A, C1_01710W_A, C1_03120W_A, SIP3, C1_04590W_A, C1_05160C_A,
C1_05440C_A, C1_05540C_A, C1_06970C_A, C1_07160C_A, C1_07980C_A, C1_08340C_A, C1_08350C_A, C1_10310W_A, C1_10360C_A, C1_10840C_A, C1_11200W_A, C1_11320C_A, C1_11580W_A, C1_11850W_A, C1_14190C_A, C1_14320C_A, C2_00490W_A, C2_00740C_A, C2_00760C_A, C2_00770W_A, C2_01250W_A, C2_02390W_A, C2_02580W_A, C2_06610C_A, C2_07140W_A,
C2_07440C_A, C2_07630C_A, C2_07640W_A, C2_08100W_A, C2_08620W_A, C2_09590C_A, C2_09710C_A, C2_09980W_A, C3_01280W_A, C3_01820W_A, C3_02920W_A, C3_03230C_A, C3_05360C_A, C3_06860C_A, C4_01970W_A, C4_02570C_A, C4_02620C_A, C4_02690W_A, C4_03370C_A, C4_03600C_A, C4_03720C_A, C4_04660C_A, C4_05390W_A, C4_05440C_A, C4_06710W_A,
C5_00390C_A, C5_00800C_A, C5_01420W_A, C5_04050W_A, C6_00290W_A, C6_02030C_A, CMI1, C6_02420W_A, C6_02450W_A, C6_02790C_A, C6_03590C_A, C6_03960W_A, C6_04550C_A, GDA100, C7_01940C_A, CAN1, CAN2, CBF1, CBP1, CDG1, CDR11, CDR4, CHA1, CMK1, CPH2,
CRG1, CRP1, CR_01440C_A, CR_03120W_A, CR_03840C_A, CR_04150W_A, CR_04850C_A, CR_04880W_A, CR_05440W_A, CR_05750W_A, CR_06650C_A, CR_07160C_A, CR_07480W_A, CR_08300C_A, SLP3, CR_09140C_A, UBC7, CR_09460C_A, CR_09750C_A, GNP2, CR_09930W_A, CTA4, CUP1, CYB2, DAK2,
DAL9, DDR48, DOS2, DUG3, DUR1,2, ECM21, EHT1, ERG251, FBP1, GAL1, GAL10, GAP5, GAT1, GCV1, GDH2, GIT1, GIT3, GLK1, GLK4, GNP1, GOR1, GST2, GSY1, HEM13, HGT5,
HMS1, HRT2, HSM3, HSP104, HSP21, HST6, HXK2, HYR3, IFE2, IML2, LIG4, MAE1, MAF1, MEP1, MHP1, MNN22, MOH1, MSN4, NBP35, NCR1, NDE1, NPR1, OPT1, ORF298, OSM1,
OSM2, PCK1, PCL5, PCL7, PDX3, PEX4, PFK1, PFK2, PHHB, PHO113, PHO15, PHO84, PHO87, PIR1, PLB5, PRB1, PRN1, PSA2, PTP2, PUT1, QDR1, RAD16, RHD3, RIB3, RME1,
RPN4, SAP9, SCS7, SOD6, SSY1, STB3, STF2, STP1, TPK2, TPO4, TPS1, TPS2, TUS1, UCF1, UGA1, VTC3, VTC4, WH11, XKS1, XYL2, YDC1, YHB1, ZCF22, ZSF1

Microarray analysis - wt vs TF mutant (indirect evidence; PMID 24681685). Strain SC5314. Condition: Hypoxia (30 min). Genes negatively regulated (223):
ADH2, ADH5, AHP1, ALP1, ALS1, ALS4, AMO1, AMS1, AOX2, ARA1, ARE2, ARG8, ASR1, ATC1, ATM1, ATX1, BBC1, BMT4, BUB3, GAC1, C1_01710W_A, C1_01950C_A, C1_03120W_A, SIP3, C1_04590W_A,
C1_05160C_A, C1_05440C_A, C1_06970C_A, C1_07160C_A, C1_07980C_A, C1_08340C_A, C1_08350C_A, C1_10840C_A, C1_11200W_A, C1_11580W_A, C1_11850W_A, C1_14190C_A, C1_14320C_A, C2_00390C_A, C2_00740C_A, C2_00760C_A, C2_01250W_A, C2_02580W_A, C2_06610C_A, ZTA1, C2_07140W_A, C2_07440C_A, C2_07630C_A, C2_07640W_A, C2_08620W_A,
C2_09590C_A, C2_09880C_A, C3_01280W_A, C3_01820W_A, C3_02920W_A, C3_06860C_A, C4_01970W_A, C4_02620C_A, C4_02690W_A, C4_03370C_A, C4_03600C_A, C4_03720C_A, C4_05390W_A, C4_05440C_A, C4_06710W_A, C5_00390C_A, C5_00800C_A, C5_01420W_A, GPX31, C6_01420C_A, C6_02030C_A, CMI1, C6_02450W_A, C6_02790C_A, C6_03590C_A,
C6_03960W_A, C6_04550C_A, C7_01940C_A, CAN1, CAN2, CAR1, CBP1, CDG1, CDR4, CHA1, CMK1, CPH1, CPH2, CRP1, CR_01440C_A, CR_03470W_A, CR_03620C_A, CR_03840C_A, CR_04150W_A, CR_04850C_A, CR_04880W_A, CR_05440W_A, CR_05750W_A, CR_07160C_A, CR_07480W_A,
CR_08300C_A, CR_09140C_A, UBC7, CR_09670C_A, GNP2, CR_09930W_A, CSP37, CTA4, CUP1, CWH8, CYB2, DAK2, DAL9, DDR48, DLD2, DOS2, DUG3, DUR1,2, EBP1, ECM15, ECM21, EHT1, ERG251, ERG7, FBP1,
FCY21, GAD1, GAL1, GAL10, GAP5, GAT1, GCN4, GCV1, GCY1, GDB1, GDH2, GIT1, GLK1, GLK4, GNP1, GOR1, GPH1, GST2, GSY1, HEM13, HMS1, HRT2, HSM3, HSP21, HXK2,
HYR3, IFE2, ISN1, LIG4, MAF1, MEP1, MET2, MET6, MHP1, MIS11, MNN22, MOH1, MUP1, NCR1, NDE1, NPR1, NRP1, NUP, OPT1, OPT8, ORF298, OSM1, OSM2, OYE2, OYE23,
OYE32, PCK1, PCL5, PCL7, PDB1, PDX3, PFK1, PFK2, PGK1, PHHB, PHO15, PIR1, PLB5, PRB1, PRD1, PRN1, PRP13, PSA2, PYC2, QDR1, RAD16, RHD3, RIB3, RIB4, SCS7,
SEO1, SNZ1, SOL3, SSY1, STB3, STF2, STP1, TPK2, TPO4, TPS1, TPS2, TPS3, TUS1, UCF1, UGA1, WH11, XKS1, XYL2, YCP4, YDC1, YHB1, ZCF22, ZSF1

Microarray analysis - WT vs TF Deletion (indirect evidence; PMID 35127551). Strain SN250. Condition: Strains were grown at 30 °C in uridine-supplemented YPD and gene expression was profiled after 48 h under hyphae-promoting hypoxic conditions (37 °C, 1% O₂). Transcription factor gene deletion. Genes negatively regulated (34):
AHR1, C1_05630C_A, C2_08920W_A, C3_02710W_A, C3_03210W_A, C4_02520C_A, C4_05400C_A, C4_05980C_A, C4_06210C_A, C7_01700W_A, CAN2, CDR2, CFL2, CRL1, FRK1, CR_05910W_A, CR_06510W_A, CSR1, CYS3, DED1, DIM1, FLC1, FRE7, GPD2, HAP2,
KAR4, POR1, PRP22, ROT1, RTA3, SAP5, UAP1, UBI4, YHB1

Microarray analysis - WT vs TF Deletion (indirect evidence; PMID 35127551). Strain SN250. Condition: Strains were grown at 30 °C in uridine-supplemented YPD and gene expression was profiled after 48 h under hyphae-promoting hypoxic conditions (37 °C, 1% O₂). Transcription factor gene deletion. Genes positively regulated (43):
BLP1, BNA4, C2_01660C_A, C2_06760C_A, C2_09820W_A, C2_09980W_A, C3_06700C_A, C4_04620C_A, C6_04480C_A, C7_00880C_A, CDC19, CFL11, CPH1, CR_00310C_A, CR_03870W_A, CR_05710C_A, CR_07680C_A, CR_08430W_A, CST5, ERG11, ERG3, GLK1, GPM2, HAK1, HGT8,
MRF1, NAT4, OSM1, PDC11, PFK26, PGI1, PGM2, PRX1, RHD3, RNR22, RPN8, RSN1, SHA3, SOD1, TLO7, TPI1, C1_13530W_A, CR_05040W_A
